MNXR198022: 2,4,7-trihydroxy-1,4-benzoxazin-3-one-glucoside 7-O-methyltransferase

Reaction: S-adenosyl-L-homocysteine + H(+) + DIMBOA beta-D-glucoside = (S)-S-adenosyl-L-methionine + TRIBOA beta-D-glucoside
Mass and charge balanced.
Compounds:
- S-adenosyl-L-homocysteine (MNXM1102167; chebi:57856), C14H20N6O5S, charge 0, SMILES NC1=NC=NC2=C1N=CN2[C@@H]1O[C@H](CSCC[C@H]([NH3+])C(=O)[O-])[C@@H](O)[C@H]1O
- H(+) (MNXM1; mnx:PROTON), H, charge 1, SMILES [H+]
- DIMBOA beta-D-glucoside (MNXM7309; chebi:37573), C15H19NO10, charge 0, SMILES COC1=CC2=C(C=C1)N(O)C(=O)[C@@H](O[C@@H]1O[C@H](CO)[C@@H](O)[C@H](O)[C@H]1O)O2
- (S)-S-adenosyl-L-methionine (MNXM1363766; chebi:142094), C15H23N6O5S, charge 1, SMILES C[S@@+](CC[C@H]([NH3+])C(=O)[O-])C[C@H]1O[C@@H](N2C=NC3=C2N=CN=C3N)[C@H](O)[C@@H]1O
- TRIBOA beta-D-glucoside (MNXM730523; chebi:63671), C14H17NO10, charge 0, SMILES O=C1[C@@H](O[C@@H]2O[C@H](CO)[C@@H](O)[C@H](O)[C@H]2O)OC2=C(C=CC(O)=C2)N1O
EC numbers: 2.1.1.241 (2,4,7-trihydroxy-1,4-benzoxazin-3-one-glucoside 7-O-methyltransferase)

The same reaction in each source database:
- SABIO-RK 14102: S-Adenosyl-L-methionine + TRIBOA glucoside = S-Adenosyl-L-homocysteine + DIMBOA glucoside
